CORO2A: innate immunity interactions
Curated in InnateDB. Organism: Homo sapiens.

CORO2A interacts with NR1H2 (physical association). anti tag coimmunoprecipitation, epithelial cell, cervical cancer cell line, PMID 21331046; affinity chromatography technology, PMID 21331046; two hybrid, PMID 21331046